Phospholipid metabolism in Vibrio cholerae serotype O1 (strain ATCC 39315 / El Tor Inaba N16961)

Class: Lipid metabolism

Member: Phosphate acyltransferase, gene plsX (VC_2024), UniProt Q9KQH4, EC 2.3.1.274
  a fatty acyl-[ACP] + phosphate = an acyl phosphate + holo-[ACP] [RHEA:42292]
  Location: Cytoplasm
  Function: Catalyzes the reversible formation of acyl-phosphate (acyl-PO(4)) from acyl-[acyl-carrier-protein] (acyl-ACP). This enzyme utilizes acyl-ACP as fatty acyl donor, but not acyl-CoA.
  Evidence for the pathway: by sequence model
Member: Glycerol-3-phosphate acyltransferase, gene plsY (VC_0523), UniProt Q9KUJ7, EC 2.3.1.275
  an acyl phosphate + sn-glycerol 3-phosphate = a 1-acyl-sn-glycero-3-phosphate + phosphate [RHEA:34075]
  Location: Cell inner membrane; Multi-pass membrane protein
  Function: Catalyzes the transfer of an acyl group from acyl-phosphate (acyl-PO(4)) to glycerol-3-phosphate (G3P) to form lysophosphatidic acid (LPA). This enzyme utilizes acyl-phosphate as fatty acyl donor, but not acyl-CoA or acyl-ACP.
  Evidence for the pathway: by sequence model
